Protein-protein interaction map of the TNF-induced NFKB signal transduction pathway
A protein-protein interaction map of the TNF-induced NF-κB signal transduction pathway. Emmy Van Quickelberghe, et al. Sci Data. 2018;5:180289. PMC6298254, F3

The bait proteins are represented by blue nodes. The nodes of interacting proteins are represented smaller and in intense orange when they have a well-known function in NF-κB and/or cell death signaling, in light orange when they can be linked to NF-κB and/or cell death signaling, and in grey when no function or link with NF-κB and/or cell death signaling is known so far. Interactions (edges) are represented by arrows that point from the bait protein to the identified interacting protein. Interactions that are independent of TNF treatment are shown in grey, interactions that appear or disappear upon TNF treatment are shown in green and blue respectively. Known interactions in the BioGRID database are represented by thicker lines (edges). Well-known protein complexes are shown in red boxes.

Automatic matches of the figure's words to Homo sapiens gene names (unchecked): TNF, TRADD, MINDY3, CASP8, FADD, S1PR2, CYLD, LNX2, MAVS, CCDC14, TAB1, TRAF2, TROAP, TAB2, MYH11, TRAF5, CCDC112, TRAF4, CEP135, TRAF3, CETN3, PRIM1, OFD1, TXLNA, TRAF1, RAB11B, AKR7A2, OPTN, ULBP3, UMAD1, MKRN2, MLF1, YOD1, STAT1, TAX1BP1, SHARPIN, AMOT, RAB9A, ACTG1, DHFR, AMOTL1, FZD7, GDI1, MOXD1, NCS1, NDNF, TRIM25, TENM3, RNF115, GOLGA3, ULK3, USP54
